MNXR130207: dipeptidyl-peptidase IV

Reaction: His-Pro (MNXM1363647) + L-tyrosine (MNXM76) = His-Pro-Tyr (MNXM167921) + H2O (WATER)
Mass and charge balanced.
Compounds:
- His-Pro (MNXM1363647; sabiorkM:26145), C11H16N4O3, charge 0, SMILES NC(CC1=CN=CN1)C(=O)N1CCCC1C(=O)O
- L-tyrosine (MNXM76; chebi:58315), C9H11NO3, charge 0, SMILES [NH3+][C@@H](CC1=CC=C(O)C=C1)C(=O)[O-]
- His-Pro-Tyr (MNXM167921; sabiorkM:26147), C20H25N5O5, charge 0, SMILES NC(CC1=CN=CN1)C(=O)N1CCCC1C(O)=NC(CC1=CC=C(O)C=C1)C(=O)O
- H2O (WATER; mnx:WATER), H2O, charge 0, SMILES [H]O[H]
EC numbers: 3.4.14.5 (dipeptidyl-peptidase IV)

The same reaction in each source database:
- SABIO-RK 10992: H2O + His-Pro-Tyr = L-Tyrosine + His-Pro
